Relations of Homo sapiens ASNSP4 in Comparative Toxicogenomics Database, through Pathway Commons

ASNSP4 is affected by sodium arsenite [PMID 29301061].